Organism: Clostridium botulinum (strain Eklund 17B / Type B)

Member: Fructose-1,6-bisphosphatase class 3, gene fbp (CLL_A2533), UniProt B2TNB5, EC 3.1.3.11
  beta-D-fructose 1,6-bisphosphate + H2O = beta-D-fructose 6-phosphate + phosphate [RHEA:11064]
  Cofactors: Mn(2+)
  Evidence for the pathway: by sequence model
Member: Glucose-6-phosphate isomerase, gene pgi (CLL_A0403), UniProt B2TIZ1, EC 5.3.1.9
  alpha-D-glucose 6-phosphate = beta-D-fructose 6-phosphate [RHEA:11816]
  Location: Cytoplasm
  Evidence for the pathway: by sequence model
Member: Triosephosphate isomerase, gene tpiA (CLL_A3064), UniProt B2TPX3, EC 5.3.1.1
  D-glyceraldehyde 3-phosphate = dihydroxyacetone phosphate [RHEA:18585]
  Location: Cytoplasm
  Evidence for the pathway: by sequence model

Pathway: gluconeogenesis (carbohydrate biosynthesis) in Clostridium botulinum (strain Eklund 17B / Type B).
